A drug

[Properties]
- Formula: C6H10N6
- Exact mass: 166.0967
- Mol weight: 166.18

[Efficacy]
- Antiparasitic, Insecticide (veterinary)

The drug described above: Cyromazine (USP/INN)
KEGG drug D07767
Also called: Neporex (TN)

[Comment]
- veterinary medicine
- molting inhibitor
- Same as: C14147

[Cross-references]
- CAS: 66215-27-8
- PubChem: 51092059
- PDB-CCD: AX3[PDBj]
- LigandBox: D07767
- NIKKAJI: J18.757G
